3beta,12alpha-dihydroxy-5beta-cholan-24-oate (cpd34659) in ModelSEED biochemistry

formula C24H39O4, charge -1, mass 391.57; SMILES C[C@H](CCC(=O)[O-])[C@H]1CC[C@H]2[C@@H]3CC[C@@H]4C[C@@H](O)CC[C@]4(C)[C@H]3C[C@H](O)[C@]12C; InChIKey KXGVEGMKQFWNSR-OFYXWCICSA-M

Synonyms: 3beta,12alpha-dihydroxy-5beta-cholanate; isodeoxycholate; isodeoxycholic acid

MetaCyc CPD-18796; ChEBI 87733

Consumed in:
- NAD + 3beta,12alpha-dihydroxy-5beta-cholan-24-oate <=> NADH + H+ + 12alpha-hydroxy-3-oxo-5beta-cholan-24-oate (rxn42927)
- NADP + 3beta,12alpha-dihydroxy-5beta-cholan-24-oate <=> NADPH + H+ + 12alpha-hydroxy-3-oxo-5beta-cholan-24-oate (rxn48035)